MNXR187952: reaction in the MetaNetX namespace

Reaction: NADH (MNXM10) = deoxycholoyl-CoA (MNXM1104465) + NAD(+) (MNXM8)
Not balanced or not checked.
Compounds:
- NADH (MNXM10; chebi:57945), C21H27N7O14P2, charge -2, SMILES NC(=O)C1=CN([C@@H]2O[C@H](COP(=O)([O-])OP(=O)([O-])OC[C@H]3O[C@@H](N4C=NC5=C4N=CN=C5N)[C@H](O)[C@@H]3O)[C@@H](O)[C@H]2O)C=CC1
- deoxycholoyl-CoA (MNXM1104465; chebi:58810), C45H70N7O19P3S, charge -4, SMILES C[C@H](CCC(=O)SCCNC(=O)CCNC(=O)[C@H](O)C(C)(C)COP(=O)([O-])OP(=O)([O-])OC[C@H]1O[C@@H](N2C=NC3=C2N=CN=C3N)[C@H](O)[C@@H]1OP(=O)([O-])[O-])[C@H]1CC[C@H]2[C@@H]3CC[C@@H]4C[C@H](O)CC[C@]4(C)[C@H]3C[C@H](O)[C@]12C
- NAD(+) (MNXM8; chebi:57540), C21H26N7O14P2, charge -1, SMILES NC(=O)C1=CC=C[N+]([C@@H]2O[C@H](COP(=O)([O-])OP(=O)([O-])OC[C@H]3O[C@@H](N4C=NC5=C4N=CN=C5N)[C@H](O)[C@@H]3O)[C@@H](O)[C@H]2O)=C1

The same reaction in each source database:
- ModelSEED rxn48356: NAD + Deoxycholoyl-CoA = NADH + H+
